Olfr1278 (MGI:MGI:3031112)
Organism: Mus musculus
Type: Gene Ontology causal activity model

Annotated activities:
- Or4f54 acts causally upstream of or within G protein-coupled receptor signaling pathway [sequence alignment: PMID 14611657]
- Or4f54 acts causally upstream of or within sensory perception of smell [sequence alignment: PMID 14611657]
- Or4f54 has olfactory receptor activity [sequence alignment: PMID 14611657]
Other statements:
- Or4f54 (located in membrane) [sequence alignment: PMID 14611657]